MNXR150914: reaction in the MetaNetX namespace

Reaction: dihydromonacolin L carboxylate (MNXM145633) + a reduced flavin (MNXM728238) + O2 (MNXM735438) = 3alpha-hydroxy-3,5-dihydromonacolin L carboxylate (MNXM145700) + an oxidized flavin (MNXM729100) + H2O (WATER)
Not balanced or not checked.
Compounds:
- dihydromonacolin L carboxylate (MNXM145633; chebi:79031), C19H31O4, charge -1, SMILES C[C@@H]1CC[C@@H]2[C@@H](CC[C@@H](O)C[C@@H](O)CC(=O)[O-])[C@@H](C)C=C[C@H]2C1
- a reduced flavin (MNXM728238; chebi:62787), C12H11N4O2*, charge 0, SMILES [*]N1C2=CC(C)=C(C)C=C2NC2=C1NC(=O)NC2=O
- O2 (MNXM735438; chebi:15379), O2, charge 0, SMILES O=O
- 3alpha-hydroxy-3,5-dihydromonacolin L carboxylate (MNXM145700; chebi:79036), C19H31O5, charge -1, SMILES C[C@@H]1CC[C@H]2C(=C[C@@H](O)[C@H](C)[C@@H]2CC[C@@H](O)C[C@@H](O)CC(=O)[O-])C1
- an oxidized flavin (MNXM729100; chebi:60531), C12H8N4O2*, charge -1, SMILES [*]N1C2=CC(C)=C(C)C=C2N=C2C(=O)[N-]C(=O)N=C21
- H2O (WATER; mnx:WATER), H2O, charge 0, SMILES [H]O[H]

The same reaction in each source database:
- MetaCyc RXN-15671: dihydromonacolin L acid + dioxygen + a reduced [NADPH-hemoprotein reductase] => 3alpha-hydroxy-3,5-dihydromonacolin L acid + an oxidized [NADPH-hemoprotein reductase] + H2O
